# 5-methyltetrahydropteroyltriglutamate--homocysteine methyltransferase (metE, b3829, UniProt P25665); also called Cobalamin-independent methionine synthase, Methionine synthase, vitamin-B12 independent isozyme

Organism: Escherichia coli K-12 MG1655
EC: 2.1.1.14
General function: Involved in 5-methyltetrahydropteroyltriglutamate-homocysteine S-methyltransferase activity
Specific function: Catalyzes the transfer of a methyl group from 5- methyltetrahydrofolate to homocysteine resulting in methionine formation

## Reactions
L-Homocysteine + 5-Methyltetrahydropteroyltri-L-glutamic acid => L-Methionine + tetrahydropteroyl tri-L-glutamate

## Metabolites
N5-methyl--tetrahydropteroyl tri-L-glutamate; 5-Methyltetrahydrofolic acid; 5-methyltetrahydropteroyltri-L-glutamate; 5-Methyltetrahydropteroyltri-L-glutamic acid; Homocysteine; Hydrogen ion; L-Homocysteine; L-Methionine; Selenohomocysteine; Tetrahydrofolic acid; tetrahydropteroyltri-L-glutamate; Tetrahydropteroyltri-L-glutamic acid

## Gene Ontology
Function: 5-methyltetrahydropteroyltriglutamate-homocysteine S-methyltransferase activity; binding; catalytic activity; cation binding; ion binding; metal ion binding; methyltransferase activity; S-methyltransferase activity; transferase activity; transferase activity, transferring one-carbon groups; transition metal ion binding; zinc ion binding
Process: cellular amino acid and derivative metabolic process; cellular amino acid biosynthetic process; cellular amino acid metabolic process; cellular metabolic process; metabolic process; methionine biosynthetic process; sulfur amino acid biosynthetic process; sulfur amino acid metabolic process

## References
PMID 9278503, PMID 1379743, PMID 1339288, PMID 8823155, PMID 16738553, PMID 9298646, PMID 2643109, PMID 8346018, PMID 10625458